Sass6 (MGI:MGI:1920026)
Organism: Mus musculus
Type: Gene Ontology causal activity model

Annotated activities:
- Sass6 has no recorded molecular function [GO_REF:0000015]
Other statements:
- Sass6 (located in centriole) [PMID 24421332]
- Sass6 (located in centrosome) [PMID 22349705]